Mdm2 (MGI:MGI:96952)
GO-CAM causal activity model. Organism: Mus musculus.

Annotated activities:
- Mdm2 acts causally upstream of or within heart development [genetic interaction: PMID 22821713]
- Mdm2 acts causally upstream of or within cardiac septum morphogenesis [genetic interaction: PMID 22821713]
- Mdm2 acts causally upstream of or within blood vessel remodeling [mutant phenotype: PMID 22821713]
- Mdm2 acts causally upstream of or within ubiquitin-dependent protein catabolic process (input Ar) [direct assay: PMID 12145204]
- Mdm2 acts causally upstream of or within regulation of gene expression [mutant phenotype: PMID 22821713]
- Mdm2 acts causally upstream of or within regulation of heart rate [genetic interaction: PMID 22821713]
- Mdm2 acts causally upstream of or within endocardial cushion morphogenesis [genetic interaction: PMID 22821713]
- Mdm2 acts causally upstream of or within ubiquitin-dependent protein catabolic process [sequence orthology: GO_REF:0000008]
- Mdm2 acts causally upstream of or within heart valve development [genetic interaction: PMID 22821713]
- Mdm2 acts causally upstream of or within ventricular septum development [genetic interaction: PMID 22821713]
- Mdm2 acts causally upstream of or within blood vessel development [mutant phenotype: PMID 22821713]
- Mdm2 acts causally upstream of or within atrial septum development [genetic interaction: PMID 22821713]
- Mdm2 acts causally upstream of or within atrioventricular valve morphogenesis [genetic interaction: PMID 22821713]
- Mdm2 acts causally upstream of or within traversing start control point of mitotic cell cycle [direct assay: PMID 10906133]
- Mdm2 acts causally upstream of or within positive regulation of cell cycle [genetic interaction: PMID 15485902]
- Mdm2 has p53 binding; input Trp53 [physical interaction: PMID 17591690]
- Mdm2 has protein binding; input Mtbp [physical interaction: PMID 10906133]
- Mdm2 has protein binding; input Pak1ip1 [physical interaction: PMID 23935987]
- Mdm2 has protein binding; input Ar [physical interaction: PMID 12145204]
- Mdm2 has protein binding; input Rassf5 [physical interaction: PMID 22173032]
- Mdm2 has protein binding; input Cdkn2a [physical interaction: PMID 15989966]
- Mdm2 has protein binding; input Hipk1 [physical interaction: PMID 22173032]
- Mdm2 has protein binding; input Trp53 [physical interaction: PMID 15989966]
- Mdm2 has ubiquitin protein ligase activity; input Ar [direct assay: PMID 12145204]
- Mdm2 has ubiquitin-protein transferase activity; input Trp53 [direct assay: PMID 17591690]
Other statements:
- Mdm2 (located in cytoplasm (part of extraembryonic component)) [direct assay: PMID 19090619]
- Mdm2 (located in cytoplasm) [direct assay: PMID 14767071]
- Mdm2 (located in nucleolus) [direct assay: PMID 16129783]
- Mdm2 (located in nucleus (part of extraembryonic component)) [direct assay: PMID 19090619]
- Mdm2 (located in nucleus) [direct assay: PMID 12154087]